Nitrogen metabolism in an organism that the file does not name
Subsystem of OptFlux repository model iTT548, a genome-scale metabolic model of an organism that the file does not name. It holds 2 reactions and 2 genes.

1. ethylnitronate:oxygen 2-oxidoreductase (nitrite-forming), EC 1.13.12.16
   Oxygen + Reduced FMN (FMNH2) + Ethylnitronate → Water + Acetaldehyde + Flavin mononucleotide (FMN) + Nitrite  (cytoplasm)
   Genes: TTC1901

2. Ammonia:ferredoxin oxidoreductase, EC 1.7.7.1
   7 Hydron + 6 Reduced ferredoxin + Nitrite ⇌ 2 Water + Ammonia + 6 Oxidized ferredoxin  (cytoplasm)
   Genes: TTC0313

Genes: TTC1901, TTC0313